MNXR197301: ceramidase

Reaction: (15Z)-tetracosenoate (MNXM1108399) + sphing-4-enine (MNXM1364420) + H(+) (MNXM1) = N-(15Z-tetracosenoyl)-sphing-4-enine (MNXM168677) + H2O (WATER)
Mass and charge balanced.
Compounds:
- (15Z)-tetracosenoate (MNXM1108399; chebi:32392), C24H45O2, charge -1, SMILES CCCCCCCC/C=C\CCCCCCCCCCCCCC(=O)[O-]
- sphing-4-enine (MNXM1364420; chebi:26743), C18H37NO2, charge 0, SMILES CCCCCCCCCCCCCC=C[C@@H](O)[C@@H](N)CO
- H(+) (MNXM1; mnx:PROTON), H, charge 1, SMILES [H+]
- N-(15Z-tetracosenoyl)-sphing-4-enine (MNXM168677; chebi:74450), C42H81NO3, charge 0, SMILES CCCCCCCC/C=C\CCCCCCCCCCCCCC(=O)N[C@@H](CO)[C@H](O)/C=C/CCCCCCCCCCCCC
- H2O (WATER; mnx:WATER), H2O, charge 0, SMILES [H]O[H]
EC numbers: 3.5.1.23 (ceramidase)

The same reaction in each source database:
- SABIO-RK 13803: H2O + Nervonoylsphingosine = Sphingosine + Nervonic acid
